An enzyme class
Reactions measured:
- NAD+ + L-Malate <-> Pyruvate + NADH + H+ + CO2
- NADP+ + L-Malate <-> Pyruvate + H+ + NADPH + CO2

EC 1.1.1.39, malate dehydrogenase (decarboxylating) (SABIO-RK enzyme)
Other names: (S)-malate:NAD+ oxidoreductase (decarboxylating); 'malic' enzyme; pyruvic-malic carboxylase; NAD-specific malic enzyme; NAD-malic enzyme
Class: Oxidoreductases > Acting on the CH-OH group of donors > With NAD(+) or NADP(+) as acceptor